Pathway figure: Obesity and Leptin Resistance in the Regulation of the Type I Interferon Early Response and the Increased Risk for Severe COVID-19
Paper: Obesity and Leptin Resistance in the Regulation of the Type I Interferon Early Response and the Increased Risk for Severe COVID-19. Frits A. J. Muskiet, et al. Nutrients. 2022 Apr;14(7):1388. PMC9002648, F3

Caption: Cytokine signaling via the JAK/STAT pathway. A cytokine, such as leptin, binds to its receptor on the plasma membrane. The cytokine receptor is associated with the Janus kinase (JAK; “Just Another Kinase”). JAK phosphorylates two receptor tyrosines, after which JAK is recognized by STAT (Signal Transducer and Activator of Transcription). Subsequently, STAT is also phosphorylated by JAK. Two phosphorylated STATs form a dimer. The STAT dimer acts as a transcription factor. It binds to the promoter parts of genes affected by that cytokine (“target genes”). These genes are then transcribed into mRNA (DNA to mRNA) and translated into proteins (mRNA to protein). Proteins expressed via this JAK/STAT pathway have functions in proliferation, differentiation, growth and apoptosis. Together they form the products of the “Cytokine Inducible Genes” (CIG). Suppressor Of Cytokine Signaling (SOCS) is also a CIG product. SOCS inhibits the JAK/STAT pathway and thus cytokine signaling. This creates a negative feedback loop. Modified from Morris, Kershaw and Babon [].
